2-Fluorodeschloroketamine
KEGG compound C22999
Also called: Fluoroketamine; 2-(2-Fluorophenyl)-2-(methylamino)cyclohexanone

## Properties
* Formula: C13H16FNO
* Exact mass: 221.1216
* Mol weight: 221.27

## Classification
* Narcotics and psychotropics in Japan [br08308.html] > Narcotics by Cabinet Order Article 1 (163 substances)

## Cross-references
* CAS: 111982-50-4
* PubChem: 505028105
